Pathway figure: Primary role process of CCL2 in fibrotic diseases
Paper: The role and therapeutic targeting of the CCL2/CCR2 signaling axis in inflammatory and fibrotic diseases. Shan Guo, et al. Front Immunol. 2024;15(NA). PMC11754255, F2
Automatic matches of the figure's words to Homo sapiens gene names (unchecked): CCL2, NOTCH3, TNF, CCL21, ACKR2, ACE2

Caption: The primary role process of CCL2 in fibrotic diseases. CCL2 facilitates the mobilization of monocytes from the bone marrow into the bloodstream and guides their migration to targeted inflammatory fibrotic areas. Once there, these monocytes differentiate into macrophages to address tissue damage (as exemplified by atherosclerotic plaques), this process is frequently associated with the activation of the NF-κB signaling pathway (as exemplified by systemic mastocytosis). Additionally, the regulation of CCL2 secretion is often influenced by various receptors, which in turn modulate the release of inflammatory mediators (as seen in fibrosis associated with chronic kidney disease). This figure was created with biogdp.com
